MNXR123055: RXN-9887.c

Reaction: 5-chloro-trans-dienelactone (MNXM10296) + H2O (WATER) = H(+) (MNXM1) + 5-chloromaleylacetate (MNXM8167)
Mass and charge balanced.
EC numbers: 3.1.1.45 (carboxymethylenebutenolidase)

The same reaction in each source database:
- MetaCyc RXN-9887: 5-chloro-trans-dienelactone + H2O => 5-chloromaleylacetate + H+
- ModelSEED rxn25913 (RXN-9887.c): H2O + 5-chloro-4-carboxymethylene-but-2-en-4-olide = H+ + 5-chloromaleylacetate
